NRBF2 (nuclear receptor binding factor 2)
Homo sapiens, PhosphoSitePlus regulatory sites

Protein type: Autophagy; Nuclear receptor co-regulator; Transcription, coactivator/corepressor
UniProt: Q96F24

Modified sites with a known effect (2):
- S113 phosphorylation: AEDAEGQsPLSQKYS | domain NRBF2 | function: molecular association, regulation; enzymatic activity, inhibited | process: autophagy, induced | protein binding: ULK1 (disrupted); beclin 1 (disrupted); ATG13 (disrupted); ATG14 (disrupted); PIK3R4 (induced); PIK3C3 (induced); RB1CC1 (disrupted) | note: controls ULK1 complex association and PtdIns3K complex assembly, decreases  PtdIns3K lipid kinase activity | PMID 28059666
- S120 phosphorylation: SPLSQKYsPSTEKCL | domain NRBF2 | function: molecular association, regulation; enzymatic activity, inhibited | process: autophagy, induced | protein binding: ULK1 (disrupted); beclin 1 (disrupted); ATG13 (disrupted); ATG14 (disrupted); PIK3R4 (induced); PIK3C3 (induced); RB1CC1 (disrupted) | note: controls ULK1 complex association and PtdIns3K complex assembly, decreases  PtdIns3K lipid kinase activity | PMID 28059666
